Pathway: biotin biosynthesis
Organism: Aquifex aeolicus (strain VF5)

Class: Cofactor biosynthesis

Member: Putative 8-amino-7-oxononanoate synthase, gene bioF (aq_626), UniProt O66875, EC 2.3.1.47
  6-carboxyhexanoyl-[ACP] + L-alanine + H(+) = (8S)-8-amino-7-oxononanoate + holo-[ACP] + CO2 [RHEA:42288]
  Cofactors: pyridoxal 5'-phosphate
  Function: Catalyzes the decarboxylative condensation of pimeloyl-[acyl-carrier protein] and L-alanine to produce 8-amino-7-oxononanoate (AON), [acyl-carrier protein], and carbon dioxide.

Sub-pathway: 7,8-diaminononanoate from 8-amino-7-oxononanoate (SAM route)
Step 1 of 1: Adenosylmethionine-8-amino-7-oxononanoate aminotransferase, gene bioA (aq_170), UniProt O66557, EC 2.6.1.62
  (8S)-8-amino-7-oxononanoate + S-adenosyl-L-methionine = S-adenosyl-4-methylsulfanyl-2-oxobutanoate + (7R,8S)-7,8-diammoniononanoate [RHEA:16861]
  Cofactors: pyridoxal 5'-phosphate
  Location: Cytoplasm
  Evidence for the pathway: by sequence model

Sub-pathway: biotin from 7,8-diaminononanoate
Step 1 of 2: ATP-dependent dethiobiotin synthetase BioD, gene bioD (aq_557), UniProt O66832, EC 6.3.3.3
  (7R,8S)-7,8-diammoniononanoate + CO2 + ATP = (4R,5S)-dethiobiotin + ADP + phosphate + 3 H(+) [RHEA:15805]
  Cofactors: Mg(2+)
  Location: Cytoplasm
  Function: Catalyzes a mechanistically unusual reaction, the ATP-dependent insertion of CO2 between the N7 and N8 nitrogen atoms of 7,8-diaminopelargonic acid (DAPA, also called 7,8-diammoniononanoate) to form a ureido ring.
  Evidence for the pathway: by sequence model
Step 2 of 2: Biotin synthase, gene bioB (aq_975), UniProt O67104, EC 2.8.1.6
  (4R,5S)-dethiobiotin + (sulfur carrier)-SH + 2 reduced [2Fe-2S]-[ferredoxin] + 2 S-adenosyl-L-methionine = (sulfur carrier)-H + biotin + 2 5'-deoxyadenosine + 2 L-methionine + 2 oxidized [2Fe-2S]-[ferredoxin] [RHEA:22060]
  Cofactors: [4Fe-4S] cluster, [2Fe-2S] cluster
  Function: Catalyzes the conversion of dethiobiotin (DTB) to biotin by the insertion of a sulfur atom into dethiobiotin via a radical-based mechanism.
  Evidence for the pathway: by sequence model
